MNXR173027: pteridine reductase

Reaction: L-erythro-biopterin + 2 H(+) + 2 NADPH = 5,6,7,8-tetrahydrobiopterin + 2 NADP(+)
Mass and charge balanced.
EC numbers: 1.5.1.33 (pteridine reductase)

The same reaction in each source database:
- SABIO-RK 1898: 2 NADP+ + Tetrahydrobiopterin = 2 H+ + 2 NADPH + Biopterin
